Organism: Mus musculus

Ligands in cell-cell communication lists:
Adm (Pro-adrenomedullin): listed by OmniPath ligrecextra; stimulation; PMID 16111673, 34789875, 15823563
Cort (Cortistatin): listed by OmniPath ligrecextra; stimulation; PMID 34789875, 34789874, 12915402, 16111673
Penk (Proenkephalin-A): listed by OmniPath ligrecextra; stimulation; PMID 15163697, 11850634, 23396314, 37591889

Receptor: G3UW97